# TLE1 corepressor complex

Organism: Homo sapiens
Source: CORUM
Cell line: brain
Purification: molecular sieving
Reference: PMID 15607978

The TLE1 complex is required for HES1-mediated transcription repression. PARP1 is inactive in the TLE1 complex. After Ca(2+) induction, kinase CaMKII-delta activates PARP1 leading to dismissal of the TLE1 corepresspor complex from HES1.

Subunits (8):
- HSPA4 (heat shock protein family A (Hsp70) member 4): Heat shock 70 kDa protein 4
- NONO (non-POU domain containing octamer binding): Non-POU domain-containing octamer-binding protein
- NPM1 (nucleophosmin 1): Nucleophosmin
- NUCLEOLIN (nucleolin multifunctional protein): Nucleolin
- PARP1 (poly(ADP-ribose) polymerase 1): Poly [ADP-ribose] polymerase 1
- RAD50 (RAD50 double strand break repair protein): DNA repair protein RAD50
- TLE1 (TLE family member 1, transcriptional corepressor): Transducin-like enhancer protein 1
- TOP2B (DNA topoisomerase II beta): DNA topoisomerase 2-beta

Synonyms: MASH1 promoter-corepressor complex
Functions: DNA binding; protein binding; nucleus; neuron differentiation; negative regulation of DNA-templated transcription
